Causal activity model. Organism: Mus musculus.

1. adenosylmethionine decarboxylase activity, enabled by Amd1 [direct assay: PMID 9620866]
   S-adenosyl-L-methionine zwitterion => carbon dioxide + S-adenosylmethioninaminium
   occurs in: cytosol [PMID 16153183]
   part of: spermine biosynthetic process [PMID 16153183, PMID 22391449]
   provides input for step 4 (Sms spermine synthase activity); step 3 (Srm spermidine synthase activity)
2. ornithine decarboxylase activity, enabled by Odc1 [direct assay: PMID 8328969]
   L-ornithinium(1+) => carbon dioxide + 1,4-butanediammonium
   occurs in: cytosol [PMID 16916800]
   part of: spermine biosynthetic process [PMID 21809076, PMID 6796085]
   provides input for step 3 (Srm spermidine synthase activity)
3. spermidine synthase activity, enabled by Srm [mutant phenotype: PMID 21809076]
   1,4-butanediammonium + S-adenosylmethioninaminium => 5'-S-methyl-5'-thioadenosine + spermidine(3+)
   occurs in: cytosol [PMID 21809077]
   part of: spermine biosynthetic process [PMID 21809076]
   provides input for step 4 (Sms spermine synthase activity)
4. spermine synthase activity, enabled by Sms [mutant phenotype: PMID 15459188]
   S-adenosylmethioninaminium + spermidine(3+) => 5'-S-methyl-5'-thioadenosine + spermine(4+)
   occurs in: cytosol [PMID 21809077]
   part of: spermine biosynthetic process [PMID 15459188, PMID 21809076]

Gene products: Amd1, Odc1, Sms, Srm

Model: Spermine biosynthetic process (Mouse)